Organism: Mus musculus

Ligands in cell-cell communication lists:
Rbp4 (Retinol-binding protein 4): listed by Baccin 2020, CellChatDB v2, CellTalkDB, ConnectomeDB2025, LIANA mouse consensus, Skelly 2018; RBP4 signalling; secreted signaling; secreted ligand; curators' verdict: not expressed; PMID 33199363, 28689994, 28733465, 23959802
Polr2d (DNA-directed RNA polymerase II subunit RPB4): listed by Cain 2020
Retinal: listed by MEBOCOST; metabolite transporter; PMID 27830500
Ttr (Transthyretin): listed by NicheNet v1; predicted
Vitamin A: listed by MEBOCOST; metabolite transporter; PMID 21782034, 19112531, 25481334, 22665496, 27830501, 32597569, 21704730, 23591992, 26729422, 31956331, 26373900

Receptor: Stra6
Protein name: Receptor for retinol uptake STRA6